EC 3.5.4.10: IMP cyclohydrolase (part 1 of 2)

Reaction catalysed:
- IMP + H2O = 5-formamido-1-(5-phospho-D-ribosyl)imidazole-4-carboxamide
Other names: IMP synthetase; inosinicase
Class: Hydrolases (EC 3.-.-.-) > Acting on carbon-nitrogen bonds, other than peptide bonds (EC 3.5.-.-) > In cyclic amidines (EC 3.5.4.-)
Rhea reactions: IMP + H2O = 5-formamido-1-(5-phospho-D-ribosyl)imidazole-4-carboxamide (RHEA:18445)
Pathways recorded on its proteins:
- Purine metabolism; IMP biosynthesis via de novo pathway; IMP from 5-formamido-1-(5-phospho-D-ribosyl)imidazole-4-carboxamide (492)
- Purine metabolism; IMP biosynthesis via de novo pathway; 5-formamido-1-(5-phospho-D-ribosyl)imidazole-4-carboxamide from 5-amino-1-(5-phospho-D-ribosyl)imidazole-4-carboxamide (10-formyl THF route) (472)

Swiss-Prot proteins (492 in 491 organisms):
- Acaryochloris marina (strain MBIC 11017): purH (B0BZH9)
- Acetivibrio thermocellus (strain ATCC 27405 / DSM 1237 / JCM 9322 / NBRC 103400 / NCIMB 10682 / NRRL B-4536 / VPI 7372) (Clostridium thermocellum): purH (A3DEU9)
- Acidiphilium cryptum (strain JF-5): purH (A5FUH4)
- Acidithiobacillus ferrooxidans (strain ATCC 23270 / DSM 14882 / CIP 104768 / NCIMB 8455) (Ferrobacillus ferrooxidans (strain ATCC 23270)): purH (B7J5P7)
- Acidithiobacillus ferrooxidans (strain ATCC 53993 / BNL-5-31) (Leptospirillum ferrooxidans (ATCC 53993)): purH (B5EL42)
- Aeromonas hydrophila subsp. hydrophila (strain ATCC 7966 / DSM 30187 / BCRC 13018 / CCUG 14551 / JCM 1027 / KCTC 2358 / NCIMB 9240 / NCTC 8049): purH (A0KGJ2)
- Aeromonas salmonicida (strain A449): purH (A4SR98)
- Agrobacterium fabrum (strain C58 / ATCC 33970) (Agrobacterium tumefaciens (strain C58)): purH (Q8UBM8)
- Alcanivorax borkumensis (strain ATCC 700651 / DSM 11573 / NCIMB 13689 / SK2): purH (Q0VMY5)
- Aliivibrio fischeri (strain ATCC 700601 / ES114) (Vibrio fischeri): purH (Q5E257)
- Aliivibrio fischeri (strain MJ11) (Vibrio fischeri): purH (B5FC70)
- Aliivibrio salmonicida (strain LFI1238) (Vibrio salmonicida (strain LFI1238)): purH (B6ENA8)
- Alkaliphilus metalliredigens (strain QYMF): purH (A6TLS7)
- Alkaliphilus oremlandii (strain OhILAs) (Clostridium oremlandii (strain OhILAs)): purH (A8MLI9)
- Allochromatium vinosum (strain ATCC 17899 / DSM 180 / NBRC 103801 / NCIMB 10441 / D) (Chromatium vinosum): purH (Q46480)
- Alteromonas mediterranea (strain DSM 17117 / CIP 110805 / LMG 28347 / Deep ecotype): purH (B4S133)
- Anaeromyxobacter dehalogenans (strain 2CP-C): purH (Q2IKQ7)
- Anaeromyxobacter dehalogenans (strain ATCC BAA-258 / DSM 21875 / 2CP-1): purH (B8JHC9)
- Anaeromyxobacter sp. (strain Fw109-5): purH (A7HA60)
- Anaeromyxobacter sp. (strain K): purH (B4UJ61)
- Anoxybacillus flavithermus (strain DSM 21510 / WK1): purH (B7GFU2)
- Aquifex aeolicus (strain VF5): purH (O67775)
- Azotobacter vinelandii (strain DJ / ATCC BAA-1303): purH (C1DLJ1)
- Bacillus anthracis: purH (Q81ZG8)
- Bacillus anthracis (strain A0248): purH (C3PBN4)
- Bacillus anthracis (strain CDC 684 / NRRL 3495): purH (C3L536)
- Bacillus cereus (strain 03BB102): purH (C1EV67)
- Bacillus cereus (strain AH187): purH (B7HS36)
- Bacillus cereus (strain AH820): purH (B7JM89)
- Bacillus cereus (strain ATCC 10987 / NRS 248): purH (Q73EN1)
- Bacillus cereus (strain ATCC 14579 / DSM 31 / CCUG 7414 / JCM 2152 / NBRC 15305 / NCIMB 9373 / NCTC 2599 / NRRL B-3711): purH (Q81IP9)
- Bacillus cereus (strain B4264): purH (B7H4U0)
- Bacillus cereus (strain G9842): purH (B7IUV7)
- Bacillus cereus (strain Q1): purH (B9J1K9)
- Bacillus cereus (strain ZK / E33L): purH (Q63GS9)
- Bacillus cytotoxicus (strain DSM 22905 / CIP 110041 / 391-98 / NVH 391-98): purH (A7GKI2)
- Bacillus mycoides (strain KBAB4) (Bacillus weihenstephanensis): purH (A9VRF5)
- Bacillus subtilis (strain 168): purH (P12048)
- Bacillus thuringiensis (strain Al Hakam): purH (A0R900)
- Bacillus thuringiensis subsp. konkukian (strain 97-27): purH (Q6HPA0)
- Bacteroides thetaiotaomicron (strain ATCC 29148 / DSM 2079 / JCM 5827 / CCUG 10774 / NCTC 10582 / VPI-5482 / E50): purH (Q8A155)
- Bartonella bacilliformis (strain ATCC 35685 / KC583 / Herrer 020/F12,63): purH (A1UR09)
- Bartonella henselae (strain ATCC 49882 / DSM 28221 / CCUG 30454 / Houston 1) (Rochalimaea henselae): purH (Q6G5S5)
- Bartonella quintana (strain Toulouse) (Rochalimaea quintana): purH (Q6FYG4)
- Bartonella tribocorum (strain DSM 28219 / CCUG 45778 / CIP 105476 / IBS 506): purH (A9IZD0)
- Baumannia cicadellinicola subsp. Homalodisca coagulata: purH (Q1LU51)
- Bifidobacterium longum (strain DJO10A): purH (B3DRY6)
- Bifidobacterium longum (strain NCC 2705): purH (Q8G6B1)
- Bos taurus (Bovine): ATIC (Q0VCK0)
- Brachyspira hyodysenteriae (strain ATCC 49526 / WA1): purH (C0QXU6)
- Bradyrhizobium diazoefficiens (strain JCM 10833 / BCRC 13528 / IAM 13628 / NBRC 14792 / USDA 110): purH (Q89WU7)
- Brucella abortus (strain 2308): purH (Q2YLH0)
- Brucella abortus (strain S19): purH (B2S7P0)
- Brucella abortus biovar 1 (strain 9-941): purH (Q57B71)
- Brucella anthropi (strain ATCC 49188 / DSM 6882 / CCUG 24695 / JCM 21032 / LMG 3331 / NBRC 15819 / NCTC 12168 / Alc 37) (Ochrobactrum anthropi): purH (A6WXV3)
- Brucella canis (strain ATCC 23365 / NCTC 10854 / RM-666): purH (A9M854)
- Brucella melitensis biotype 1 (strain ATCC 23456 / CCUG 17765 / NCTC 10094 / 16M): purH (P67539)
- Brucella melitensis biotype 2 (strain ATCC 23457): purH (C0RF67)
- Brucella ovis (strain ATCC 25840 / 63/290 / NCTC 10512): purH (A5VSF8)
- Brucella suis (strain ATCC 23445 / NCTC 10510): purH (A9WWU1)
- Brucella suis biovar 1 (strain 1330): purH (P67540)
- Buchnera aphidicola subsp. Acyrthosiphon pisum (strain 5A): purH (B8D8J3)
- Buchnera aphidicola subsp. Acyrthosiphon pisum (strain APS) (Acyrthosiphon pisum symbiotic bacterium): purH (P57143)
- Buchnera aphidicola subsp. Acyrthosiphon pisum (strain Tuc7): purH (B8D6U7)
- Buchnera aphidicola subsp. Baizongia pistaciae (strain Bp): purH (Q89B23)
- Buchnera aphidicola subsp. Schizaphis graminum (strain Sg): purH (Q8KA70)
- Burkholderia ambifaria (strain ATCC BAA-244 / DSM 16087 / CCUG 44356 / LMG 19182 / AMMD) (Burkholderia cepacia (strain AMMD)): purH (Q0BI80)
- Burkholderia ambifaria (strain MC40-6): purH (B1YTE2)
- Burkholderia cenocepacia (strain ATCC BAA-245 / DSM 16553 / LMG 16656 / NCTC 13227 / J2315 / CF5610) (Burkholderia cepacia (strain J2315)): purH (B4EES4)
- Burkholderia cenocepacia (strain HI2424): purH (A0K4L7)
- Burkholderia lata (strain ATCC 17760 / DSM 23089 / LMG 22485 / NCIMB 9086 / R18194 / 383): purH (Q39JI8)
- Burkholderia mallei (strain ATCC 23344): purH (Q62HA6)
- Burkholderia mallei (strain NCTC 10229): purH (A2S597)
- Burkholderia mallei (strain NCTC 10247): purH (A3MP76)
- Burkholderia mallei (strain SAVP1): purH (A1V068)
- Burkholderia multivorans (strain ATCC 17616 / 249): purH (A9AH70)
- Burkholderia orbicola (strain AU 1054): purH (Q1BZ33)
- Burkholderia orbicola (strain MC0-3): purH (B1JVV6)
- Burkholderia pseudomallei (strain 1106a): purH (A3NZ64)
- Burkholderia pseudomallei (strain 1710b): purH (Q3JNS8)
- Burkholderia pseudomallei (strain 668): purH (A3NDF2)
- Burkholderia pseudomallei (strain K96243): purH (Q63QX8)
- Burkholderia thailandensis (strain ATCC 700388 / DSM 13276 / CCUG 48851 / CIP 106301 / E264): purH (Q2SZ52)
- Burkholderia vietnamiensis (strain G4 / LMG 22486) (Burkholderia cepacia (strain R1808)): purH (A4JBL5)
- Caldanaerobacter subterraneus subsp. tengcongensis (strain DSM 15242 / JCM 11007 / NBRC 100824 / MB4) (Thermoanaerobacter tengcongensis): purH (Q8RC55)
- Caldicellulosiruptor bescii (strain ATCC BAA-1888 / DSM 6725 / KCTC 15123 / Z-1320) (Anaerocellum thermophilum): purH (B9MS89)
- Caldicellulosiruptor saccharolyticus (strain ATCC 43494 / DSM 8903 / Tp8T 6331): purH (A4XKZ2)
- Campylobacter concisus (strain 13826): purH (A7ZCZ7)
- Campylobacter curvus (strain 525.92): purH (A7GYY6)
- Campylobacter jejuni (strain RM1221): purH (Q5HUK6)
- Campylobacter jejuni subsp. doylei (strain ATCC BAA-1458 / RM4099 / 269.97): purH (A7H375)
- Campylobacter jejuni subsp. jejuni serotype O:2 (strain ATCC 700819 / NCTC 11168): purH (Q9PNY2)
- Campylobacter jejuni subsp. jejuni serotype O:23/36 (strain 81-176): purH (A1VZU4)
- Campylobacter jejuni subsp. jejuni serotype O:6 (strain 81116 / NCTC 11828): purH (A8FM07)
- Caulobacter vibrioides (strain ATCC 19089 / CIP 103742 / CB 15) (Caulobacter crescentus): purH (Q9ABY4)
- Cereibacter sphaeroides (strain ATCC 17023 / DSM 158 / JCM 6121 / CCUG 31486 / LMG 2827 / NBRC 12203 / NCIMB 8253 / ATH 2.4.1.) (Rhodobacter sphaeroides): purH (Q3IYU8)
- Cereibacter sphaeroides (strain ATCC 17025 / ATH 2.4.3) (Rhodobacter sphaeroides): purH (A4WWQ0)
- Cereibacter sphaeroides (strain ATCC 17029 / ATH 2.4.9) (Rhodobacter sphaeroides): purH (A3PNE9)
- Cereibacter sphaeroides (strain KD131 / KCTC 12085) (Rhodobacter sphaeroides): purH (B9KP36)
- Chelativorans sp. (strain BNC1): purH (Q11CT4)
- Chlorobaculum parvum (strain DSM 263 / NCIMB 8327) (Chlorobium vibrioforme subsp. thiosulfatophilum): purH (B3QQA5)
- Chlorobaculum tepidum (strain ATCC 49652 / DSM 12025 / NBRC 103806 / TLS) (Chlorobium tepidum): purH (Q8KFK6)
- Chlorobium chlorochromatii (strain CaD3): purH (Q3ATZ1)
- Chlorobium limicola (strain DSM 245 / NBRC 103803 / 6330): purH (B3EEI0)
- Chlorobium luteolum (strain DSM 273 / BCRC 81028 / 2530) (Pelodictyon luteolum): purH (Q3B5R1)
- Chlorobium phaeobacteroides (strain BS1): purH (B3ELV3)
- Chlorobium phaeobacteroides (strain DSM 266 / SMG 266 / 2430): purH (A1BE85)
- Chlorobium phaeovibrioides (strain DSM 265 / 1930) (Prosthecochloris vibrioformis (strain DSM 265)): purH (A4SDE6)
- Chloroflexus aurantiacus (strain ATCC 29366 / DSM 635 / J-10-fl): purH (A9WEK8)
- Chloroherpeton thalassium (strain ATCC 35110 / GB-78): purH (B3QS62)
- Chromobacterium violaceum (strain ATCC 12472 / DSM 30191 / JCM 1249 / CCUG 213 / NBRC 12614 / NCIMB 9131 / NCTC 9757 / MK): purH (Q7P0M1)
- Citrifermentans bemidjiense (strain ATCC BAA-1014 / DSM 16622 / JCM 12645 / Bem) (Geobacter bemidjiensis): purH (B5EBF9)
- Citrobacter koseri (strain ATCC BAA-895 / CDC 4225-83 / SGSC4696): purH (A8AKS0)
- Clostridioides difficile (strain 630) (Peptoclostridium difficile): purH (Q18CW0)
- Clostridium acetobutylicum (strain ATCC 824 / DSM 792 / JCM 1419 / IAM 19013 / LMG 5710 / NBRC 13948 / NRRL B-527 / VKM B-1787 / 2291 / W): purH (Q97J91)
- Clostridium beijerinckii (strain ATCC 51743 / NCIMB 8052) (Clostridium acetobutylicum): purH (A6LSB3)
- Clostridium botulinum (strain 657 / Type Ba4): purH (C3L2U9)
- Clostridium botulinum (strain ATCC 19397 / Type A): purH (A7FXD3)
- Clostridium botulinum (strain Alaska E43 / Type E3): purH (B2V3C3)
- Clostridium botulinum (strain Eklund 17B / Type B): purH (B2TN76)
- Clostridium botulinum (strain Hall / ATCC 3502 / NCTC 13319 / Type A): purH (A5I5V9)
- Clostridium botulinum (strain Kyoto / Type A2): purH (C1FV76)
- Clostridium botulinum (strain Langeland / NCTC 10281 / Type F): purH (A7GH96)
- Clostridium botulinum (strain Loch Maree / Type A3): purH (B1KZ55)
- Clostridium botulinum (strain Okra / Type B1): purH (B1IL57)
- Clostridium kluyveri (strain ATCC 8527 / DSM 555 / NBRC 12016 / NCIMB 10680 / K1): purH (A5N0Q0)
- Clostridium kluyveri (strain NBRC 12016): purH (B9E4K6)
- Clostridium novyi (strain NT): purH (A0Q1J0)
- Clostridium perfringens (strain 13 / Type A): purH (Q8XMK2)
- Clostridium perfringens (strain ATCC 13124 / DSM 756 / JCM 1290 / NCIMB 6125 / NCTC 8237 / Type A): purH (Q0TTB0)
- Clostridium perfringens (strain SM101 / Type A): purH (Q0SV48)
- Clostridium tetani (strain Massachusetts / E88): purH (Q892X3)
- Colwellia psychrerythraea (strain 34H / ATCC BAA-681) (Vibrio psychroerythus): purH (Q489F4)
- Corynebacterium ammoniagenes (Brevibacterium ammoniagenes): purH (Q9RHX6)
- Corynebacterium aurimucosum (strain ATCC 700975 / DSM 44827 / CIP 107346 / CN-1) (Corynebacterium nigricans): purH (C3PF03)
- Corynebacterium diphtheriae (strain ATCC 700971 / NCTC 13129 / Biotype gravis): purH (Q6NID8)
- Corynebacterium efficiens (strain DSM 44549 / YS-314 / AJ 12310 / JCM 11189 / NBRC 100395): purH (Q8FR29)
- Corynebacterium glutamicum (strain ATCC 13032 / DSM 20300 / JCM 1318 / BCRC 11384 / CCUG 27702 / LMG 3730 / NBRC 12168 / NCIMB 10025 / NRRL B-2784 / 534): purH (Q8NS21)
- Corynebacterium glutamicum (strain R): purH (A4QCK4)
- Cronobacter sakazakii (strain ATCC BAA-894) (Enterobacter sakazakii): purH (A7MJ89)
- Cryptococcus neoformans (strain H99 / ATCC 208821 / CBS 10515 / FGSC 9487) (Cryptococcus neoformans var. grubii serotype A): ADE16 (J9VJP1)
- Cupriavidus metallidurans (strain ATCC 43123 / DSM 2839 / NBRC 102507 / CH34) (Ralstonia metallidurans): purH (Q1LRB3)
- Cupriavidus necator (strain ATCC 17699 / DSM 428 / KCTC 22496 / NCIMB 10442 / H16 / Stanier 337) (Ralstonia eutropha): purH (Q0KEC0)
- Cupriavidus pinatubonensis (strain JMP 134 / LMG 1197) (Cupriavidus necator (strain JMP 134)): purH (Q475R4)
- Cupriavidus taiwanensis (strain DSM 17343 / BCRC 17206 / CCUG 44338 / CIP 107171 / LMG 19424 / R1) (Ralstonia taiwanensis (strain LMG 19424)): purH (B2AH76)
- Cutibacterium acnes (strain DSM 16379 / KPA171202) (Propionibacterium acnes): purH (Q6A6Y8)
- Cyanothece sp. (strain PCC 7425 / ATCC 29141): purH (B8HPG4)
- Deinococcus deserti (strain DSM 17065 / CIP 109153 / LMG 22923 / VCD115): purH (C1CWJ7)
- Deinococcus geothermalis (strain DSM 11300 / CIP 105573 / AG-3a): purH (Q1J119)
- Deinococcus radiodurans (strain ATCC 13939 / DSM 20539 / JCM 16871 / CCUG 27074 / LMG 4051 / NBRC 15346 / NCIMB 9279 / VKM B-1422 / R1): purH (Q9RW01)
- Desulfitobacterium hafniense (strain DSM 10664 / DCB-2): purH (B8FP05)
- Desulfitobacterium hafniense (strain Y51): purH (Q24QH6)
- Dictyostelium discoideum (Social amoeba): purH (Q86L14)
- Dinoroseobacter shibae (strain DSM 16493 / NCIMB 14021 / DFL 12): purH (A8LMD0)
- Ectopseudomonas mendocina (strain ymp) (Pseudomonas mendocina): purH (A4XQ60)
- Elusimicrobium minutum (strain Pei191): purH (B2KCF7)
- Enterococcus faecalis (strain ATCC 700802 / V583): purH (Q833Z3)
- Erwinia tasmaniensis (strain DSM 17950 / CFBP 7177 / CIP 109463 / NCPPB 4357 / Et1/99): purH (B2VG81)
- Escherichia coli (strain 55989 / EAEC): purH (B7LAV3)
- Escherichia coli (strain ATCC 8739 / DSM 1576 / NBRC 3972 / NCIMB 8545 / WDCM 00012 / Crooks): purH (B1IUP1)
- Escherichia coli (strain K12 / DH10B): purH (B1XC09)
- Escherichia coli (strain K12 / MC4100 / BW2952): purH (C5A0U7)
- Escherichia coli (strain K12): purH (P15639)
- Escherichia coli (strain SE11): purH (B6I5L8)
- Escherichia coli (strain SMS-3-5 / SECEC): purH (B1LPG6)
- Escherichia coli (strain UTI89 / UPEC): purH (Q1R5X1)
- Escherichia coli O127:H6 (strain E2348/69 / EPEC): purH (B7UPG1)
- Escherichia coli O139:H28 (strain E24377A / ETEC): purH (A7ZUM3)
- Escherichia coli O157:H7: purH (Q8X611)
- Escherichia coli O157:H7 (strain EC4115 / EHEC): purH (B5Z0A3)
- Escherichia coli O17:K52:H18 (strain UMN026 / ExPEC): purH (B7NFU7)
- Escherichia coli O1:K1 / APEC: purH (A1AIH7)
- Escherichia coli O45:K1 (strain S88 / ExPEC): purH (B7MIZ2)
- Escherichia coli O6:H1 (strain CFT073 / ATCC 700928 / UPEC): purH (Q8FB68)
- Escherichia coli O6:K15:H31 (strain 536 / UPEC): purH (Q0TA59)
- Escherichia coli O7:K1 (strain IAI39 / ExPEC): purH (B7NRT9)
- Escherichia coli O8 (strain IAI1): purH (B7M7R5)
- Escherichia coli O81 (strain ED1a): purH (B7MRD0)
- Escherichia coli O9:H4 (strain HS): purH (A8A7A6)
- Escherichia fergusonii (strain ATCC 35469 / DSM 13698 / CCUG 18766 / IAM 14443 / JCM 21226 / LMG 7866 / NBRC 102419 / NCTC 12128 / CDC 0568-73): purH (B7LUJ6)
- Fusobacterium nucleatum subsp. nucleatum (strain ATCC 25586 / DSM 15643 / BCRC 10681 / CIP 101130 / JCM 8532 / KCTC 2640 / LMG 13131 / VPI 4355): purH (Q8REV6)
- Gallus gallus (Chicken): ATIC (P31335)
- Geobacter metallireducens (strain ATCC 53774 / DSM 7210 / GS-15): purH (Q39RK1)
- Geobacter sp. (strain M21): purH (C6E5Z3)
- Geobacter sulfurreducens (strain ATCC 51573 / DSM 12127 / PCA): purH (Q74FJ9)
- Geotalea daltonii (strain DSM 22248 / JCM 15807 / FRC-32) (Geobacter daltonii): purH (B9M4Q6)
- Geotalea uraniireducens (strain Rf4) (Geobacter uraniireducens): purH (A5G879)
- Gloeothece citriformis (strain PCC 7424) (Cyanothece sp. (strain PCC 7424)): purH (B7KGS0)
- Haemophilus influenzae (strain ATCC 51907 / DSM 11121 / KW20 / Rd): purH (P43852)
- Halalkalibacterium halodurans (strain ATCC BAA-125 / DSM 18197 / FERM 7344 / JCM 9153 / C-125) (Bacillus halodurans): purH (Q9KF53)
- Haloarcula marismortui (strain ATCC 43049 / DSM 3752 / JCM 8966 / VKM B-1809) (Halobacterium marismortui): purO (Q5UZ65)
- Halobacterium salinarum (strain ATCC 29341 / DSM 671 / R1): purO (B0R7Q4)
- Halobacterium salinarum (strain ATCC 700922 / JCM 11081 / NRC-1) (Halobacterium halobium): purO (Q9HMV4)
- Haloquadratum walsbyi (strain DSM 16790 / HBSQ001): purO (Q18DI6)
- Halorubrum lacusprofundi (strain ATCC 49239 / DSM 5036 / JCM 8891 / ACAM 34): purO (B9LU81)
- Heliobacterium modesticaldum (strain ATCC 51547 / Ice1): purH (B0TEC5)
- Herminiimonas arsenicoxydans: purH (A4G1U6)
- Histophilus somni (strain 129Pt) (Haemophilus somnus): purH (Q0I557)
- Histophilus somni (strain 2336) (Haemophilus somnus): purH (B0UWT1)
- Homo sapiens (Human): ATIC (P31939)
- Hydrogenovibrio crunogenus (strain DSM 25203 / XCL-2) (Thiomicrospira crunogena): purH (Q31II8)
- Jannaschia sp. (strain CCS1): purH (Q28K03)
- Janthinobacterium sp. (strain Marseille) (Minibacterium massiliensis): purH (A6SUQ1)
- Klebsiella pneumoniae subsp. pneumoniae (strain ATCC 700721 / MGH 78578): purH (A6TGR3)
- Klebsiella variicola (strain 342) (Klebsiella pneumoniae): purH (B5XYD2)
- Lacticaseibacillus casei (strain BL23) (Lactobacillus casei): purH (B3WF93)
- Lacticaseibacillus paracasei (strain ATCC 334 / BCRC 17002 / CCUG 31169 / CIP 107868 / KCTC 3260 / NRRL B-441) (Lactobacillus paracasei): purH (Q037V3)
- Lactiplantibacillus plantarum (strain ATCC BAA-793 / NCIMB 8826 / WCFS1) (Lactobacillus plantarum): purH (Q88U29)
- Lactobacillus acidophilus (strain ATCC 700396 / NCK56 / N2 / NCFM): purH (Q5FIV5)
- Lactobacillus delbrueckii subsp. bulgaricus (strain ATCC 11842 / DSM 20081 / BCRC 10696 / JCM 1002 / NBRC 13953 / NCIMB 11778 / NCTC 12712 / WDCM 00102 / Lb 14): purH (Q1G9G2)
- Lactobacillus delbrueckii subsp. bulgaricus (strain ATCC BAA-365 / Lb-18): purH (Q049M1)
- Lactococcus lactis subsp. cremoris (strain MG1363): purH (A2RJY0)
- Lactococcus lactis subsp. cremoris (strain SK11): purH (Q02Y66)
- Lactococcus lactis subsp. lactis (strain IL1403) (Streptococcus lactis): purH (Q9CFG0)
- Laribacter hongkongensis (strain HLHK9): purH (C1D6F1)
- Latilactobacillus sakei subsp. sakei (strain 23K) (Lactobacillus sakei subsp. sakei): purH (Q38XW3)
- Leifsonia xyli subsp. xyli (strain CTCB07): purH (Q6AD62)
- Leptospira biflexa serovar Patoc (strain Patoc 1 / ATCC 23582 / Paris): purH (B0SQ10)
- Leptospira biflexa serovar Patoc (strain Patoc 1 / Ames): purH (B0SGW3)
- Leptospira borgpetersenii serovar Hardjo-bovis (strain JB197): purH (Q04T56)
- Leptospira borgpetersenii serovar Hardjo-bovis (strain L550): purH (Q051H8)
- Leptospira interrogans serogroup Icterohaemorrhagiae serovar Lai (strain 56601): purH (Q8F3W6)
- Leptospira interrogans serogroup Icterohaemorrhagiae serovar copenhageni (strain Fiocruz L1-130): purH (Q72RT5)
- Leuconostoc citreum (strain KM20): purH (B1MY42)
- Leuconostoc mesenteroides subsp. mesenteroides (strain ATCC 8293 / DSM 20343 / BCRC 11652 / CCM 1803 / JCM 6124 / NCDO 523 / NBRC 100496 / NCIMB 8023 / NCTC 12954 / NRRL B-1118 / 37Y): purH (Q03Y85)
- Ligilactobacillus salivarius (strain UCC118) (Lactobacillus salivarius): purH (Q1WU55)
- Limosilactobacillus reuteri (strain DSM 20016) (Lactobacillus reuteri): purH (A5VHU2)
- Limosilactobacillus reuteri subsp. reuteri (strain JCM 1112) (Lactobacillus reuteri): purH (B2G5C2)
- Listeria innocua serovar 6a (strain ATCC BAA-680 / CLIP 11262): purH (Q92AP3)
- Listeria monocytogenes serotype 4a (strain HCC23): purH (B8DDZ2)
- Listeria monocytogenes serotype 4b (strain CLIP80459): purH (C1KW64)
- Listeria monocytogenes serotype 4b (strain F2365): purH (Q71YQ3)
- Listeria monocytogenes serovar 1/2a (strain ATCC BAA-679 / EGD-e): purH (Q8Y6C5)
